Mechanism of Homologous Recombination (HR)
Potential Roles of the Retinoblastoma Protein in Regulating Genome Editing. Yuning Jiang, et al. Front Cell Dev Biol. 2018;6:81. PMC6079259, Figure 2

Mechanism of Homologous Recombination (HR). As an error-free pathway of DSB repair, multiple proteins such as CtIP (red), ATM (brown), and MRN complex (comprised of MRE11, RAD50, and NBS1) (purple) are recruited to initiate DSB repair. At the DSB ends, EXO1 (green) resects one strand of DNA directionally (5′-3′) to generate a 3′ single strand DNA (ssDNA) tail. Replication protein A (RPA) (yellow) then binds to the ssDNA tail, which is subsequently replaced by another protein RAD51 (blue). During this step, other proteins such as BRCA2 (not shown in this figure) would help RAD51 to bind to ssDNA to form the RAD51-ssDNA nucleofilament (Esashi et al., ; Ayoub et al., ). The nucleofilament could then search for the homologous DNA sequences, invade into the homologous DNA sequences and synthesize DNA by using the homologous DNA sequences as templates. After the DNA synthesis, the DNA ends are ligated to the other side of the DSB.

Text mining of the figure suggests these Homo sapiens genes: ATM, EXO1, RAD51
